MNXR136549: acetyl-CoA carboxylase carboxyl transferase subunit alpha

Reaction: acetyl-CoA (MNXM1104266) + CO2 (MNXM13) + ATP (MNXM3) + H2O (WATER) = malonyl-CoA (MNXM1106093) + 2 H(+) (MNXM1) + ADP (MNXM40333) + phosphate (MNXM9)
Mass and charge balanced.
Compounds:
- acetyl-CoA (MNXM1104266; chebi:57288), C23H34N7O17P3S, charge -4, SMILES CC(=O)SCCNC(=O)CCNC(=O)[C@H](O)C(C)(C)COP(=O)([O-])OP(=O)([O-])OC[C@H]1O[C@@H](N2C=NC3=C2N=CN=C3N)[C@H](O)[C@@H]1OP(=O)([O-])[O-]
- CO2 (MNXM13; chebi:16526), CO2, charge 0, SMILES O=C=O
- ATP (MNXM3; chebi:30616), C10H12N5O13P3, charge -4, SMILES NC1=NC=NC2=C1N=CN2[C@@H]1O[C@H](COP(=O)([O-])OP(=O)([O-])OP(=O)([O-])[O-])[C@@H](O)[C@H]1O
- H2O (WATER; mnx:WATER), H2O, charge 0, SMILES [H]O[H]
- malonyl-CoA (MNXM1106093; chebi:57384), C24H33N7O19P3S, charge -5, SMILES CC(C)(COP(=O)([O-])OP(=O)([O-])OC[C@H]1O[C@@H](N2C=NC3=C2N=CN=C3N)[C@H](O)[C@@H]1OP(=O)([O-])[O-])[C@@H](O)C(=O)NCCC(=O)NCCSC(=O)CC(=O)[O-]
- H(+) (MNXM1; mnx:PROTON), H, charge 1, SMILES [H+]
- ADP (MNXM40333; chebi:456216), C10H12N5O10P2, charge -3, SMILES NC1=NC=NC2=C1N=CN2[C@@H]1O[C@H](COP(=O)([O-])OP(=O)([O-])[O-])[C@@H](O)[C@H]1O
- phosphate (MNXM9; chebi:43474), HO4P, charge -2, SMILES [H]OP(=O)([O-])[O-]

The same reaction in each source database:
- ModelSEED rxn11196 (acetyl-CoA carboxylase carboxyl transferase subunit alpha; Acetyl-CoA carboxylase; acetyl-CoA carboxylase carboxyl transferase subunit beta; rll_0): H2O + ATP + CO2 + Acetyl-CoA = ADP + Phosphate + 2 H+ + Malonyl-CoA
- ModelSEED rxn12991 (Acetyl-CoA carboxylase, mitochondrial; Acetyl-CoA carboxylase; HFA1; acetyl-CoA carboxylase carboxyl transferase subunit alpha; acetyl-CoA carboxylase carboxyl transferase subunit beta): H2O + ATP + CO2 + Acetyl-CoA = ADP + Phosphate + 2 H+ + Malonyl-CoA
- VMH ACCOAC2: Water + Carbon dioxide + ATP + Acetyl-CoA => 2 h + ADP + hydrogenphosphate + Malonyl-CoA
